# FMRFamide receptor
KEGG ortholog K26201
Symbol: FMRFaR

[Functional classification]
  KEGG Orthology (KO) > Brite Hierarchies > Protein families: signaling and cellular processes > G protein-coupled receptors
  G protein-coupled receptors > Rhodopsin family > Peptide > Neuropeptide receptors

[Genes in model organisms]
  Drosophila melanogaster (fruit fly): FMRFaR
  Caenorhabditis elegans (nematode): frpr-14, frpr-17, frpr-18, frpr-19

[Cross-references]
  GO: 0008188
  TC: 9.A.14

[References]
  Cazzamali G and Grimmelikhuijzen CJ. Molecular cloning and functional expression of the first insect FMRFamide receptor. Proc Natl Acad Sci U S A 99:12073-8 (2002) PMID:12218185
